ZK 216348
Rattus norvegicus, Comparative Toxicogenomics Database, MeSH C481822

ZK 216348 results in decreased expression of protein:
- Pomc (PMID 14694204)
